ER quality control pathways differentially regulate B cell processes
Endoplasmic Reticulum Protein Quality Control in β cells. Neha Shrestha, et al. Semin Cell Dev Biol. ;103:59-67. PMC7321887, F3

Experimental evidence to date has revealed specific functions of each pathway in maintaining β cell health (left), or contributing to β cell pathology when the pathways are overactive or otherwise dysfunctional (right). Our understanding of crosstalk between these pathways is limited; thus, investigating interactions between these pathways under various physiologic conditions will advance our understanding of the coordinated β cell response to cellular stress.
